MAK21 (SGD:S000002467)
GO-CAM causal activity model. Organism: Saccharomyces cerevisiae S288C.

Annotated activities:
- MAK21 has mRNA binding [PMID 23222640]
- MAK21 acts in ribosomal large subunit biogenesis [PMID 11371346]
- MAK21 acts in ribosomal large subunit assembly [PMID 9786894]
Other statements:
- MAK21 (located in nucleolus) [PMID 11371346]
- MAK21 (part of Noc1p-Noc2p complex) [PMID 11371346]
- MAK21 (part of preribosome, large subunit precursor) [PMID 23209026]